Pathway: L-tryptophan biosynthesis
Organism: Psychrobacter sp. (strain PRwf-1)

Class: Amino-acid biosynthesis

Sub-pathway: L-tryptophan from chorismate
Step 2 of 5: Anthranilate phosphoribosyltransferase, gene trpD (PsycPRwf_1647), UniProt A5WFZ6, EC 2.4.2.18
  N-(5-phospho-beta-D-ribosyl)anthranilate + diphosphate = 5-phospho-alpha-D-ribose 1-diphosphate + anthranilate [RHEA:11768]
  Cofactors: Mg(2+)
  Evidence for the pathway: by sequence model
Step 5 of 5: Tryptophan synthase alpha chain, gene trpA (PsycPRwf_0756), UniProt A5WDG7, EC 4.2.1.20
  (1S,2R)-1-C-(indol-3-yl)glycerol 3-phosphate + L-serine = D-glyceraldehyde 3-phosphate + L-tryptophan + H2O [RHEA:10532]
  Evidence for the pathway: by sequence model
